Pathway figure: Regulation of target genes by the Wnt/Beta-catenin asymmetry pathway
Paper: How targets select activation or repression in response to Wnt. Sabrina Murgan, et al. Worm. 2015 Oct-Dec;4(4):e1086869. PMC4826150, Figure 1
Text mining of the figure suggests these Homo sapiens genes: SYS1, POP1, CTNNB1

Caption: Regulation of target genes by the Wnt/β-catenin asymmetry pathway. Classic targets are directly activated in the posterior daughter by the POP-1:SYS-1 complex. Indirect opposite targets are repressed in the posterior daughter via a posterior repressor (Repr). Direct opposite targets are activated in the anterior daughter by a POP-1:REF-2 complex. Smaller POP-1 circles in the posterior daughter represent lower nuclear concentration.
